IL19: pathway-derived functional interactions
Reactome functional interaction network. Organism: Homo sapiens.

- IL19 is functionally linked, without direction, to [same complex, shared input] IL20RA, IL20RB, JAK1, STAT3.